Pathway: glycolate biosynthesis
Organism: Klebsiella aerogenes (Enterobacter aerogenes)

Class: Organic acid metabolism

Sub-pathway: glycolate from 2-phosphoglycolate
Step 1 of 1: Phosphoglycolate phosphatase, gene gph, UniProt Q9EYY5, EC 3.1.3.18
  2-phosphoglycolate + H2O = glycolate + phosphate [RHEA:14369]
  Cofactors: Mg(2+), chloride
  Function: Specifically catalyzes the dephosphorylation of 2-phosphoglycolate. Is involved in the dissimilation of the intracellular 2-phosphoglycolate formed during the DNA repair of 3'-phosphoglycolate ends, a major class of DNA lesions induced by oxidative stress.
  Evidence for the pathway: by sequence model
